Text mining of the figure suggests these Homo sapiens genes: GFPT1, GFPT2, LDHA, HK2, HK1

Caption: Glucose metabolism in PDAC cells. PDAC cells increase glucose uptake through oncogenic KRAS‐mediated upregulation of GLUT1. Oncogenic KRAS also upregulates other glycolytic enzymes, resulting in increased glycolytic flux. Glucose carbon is also important for anabolic metabolism in the HBP and the nonoxidative PPP phase. Bold arrows indicate accelerated metabolic pathways. α‐KG, α‐ketoglutarate; FBP, fructose 1,6‐bisphosphate; F6P, fructose 6‐phosphate; G6P, glucose 6‐phosphate; GLUT1, glucose transporter 1; GFPT1/2, glutamine fructose 6‐phosphate transamidase 1/2; HBP, hexosamine biosynthetic pathway; HK1/2, hexokinase 1/2; LDHA, lactate dehydrogenase A; OAA, oxaloacetate; PDAC, pancreatic ductal adenocarcinoma; PFK1, phosphofructokinase 1; R5P, ribose 5‐phosphate; Ru5P, ribulose 5‐phosphate; UDP‐GlcNAc, UDP‐N‐acetylglucosamine
Paper: The biological role of metabolic reprogramming in pancreatic cancer. Tatsunori Suzuki, et al. MedComm (2020). 2020 Dec;1(3):302-310. PMC8491225, F1
Pathway figure: Biological role of metabolic reprogramming in pancreatic cancer
